# NTH mutation
KEGG variant 4913v1, Homo sapiens
Type: Loss of function
Gene: NTHL1  nth like DNA glycosylase 1

Variations:
mutations; OmimVar: 602656

Networks:
Base excision repair (nt06504)

Diseases:
Familial adenomatous polyposis (H01025)

References:
Weren RD et al. A germline homozygous mutation in the base-excision repair gene NTHL1 causes adenomatous polyposis and colorectal cancer. Nat Genet 47:668-71 (2015) doi:10.1038/ng.3287
